Organism: Homo sapiens

Steps (the source gives no order; links and order are inferred where one step's product is used by another):

1. Complex assembly
Reaction: Ii (CD74) + MHC class II => MHC class II/Ii
Location: endoplasmic reticulum
Where:
  MHC class II = complex of MHC class II beta (HLA-DRB1), MHC class II alpha (HLA-DRA)
  MHC class II/Ii = complex of MHC class II beta (HLA-DRB1), MHC class II alpha (HLA-DRA), Ii (CD74)
Leads to: step 2

2. Transport
Reaction: MHC class II/Ii [endoplasmic reticulum] => MHC class II/Ii
Leads to: step 3

3. Transport
Reaction: MHC class II/Ii => MHC class II/Ii [cytoplasm]

4. Transport
Reaction: peptide [cytoplasm] => peptide [endoplasmic reticulum]
Catalyst: TAP2
Leads to: step 6

5. Transport
Reaction: peptide [cytoplasm] => peptide [endoplasmic reticulum]
Catalyst: TAP1
Leads to: step 6

6. Complex assembly
Reaction: peptide + Class I MHC => Class I MHC/peptide
Location: endoplasmic reticulum
Where:
  Class I MHC = complex of MHC-1A (HLA-A), beta-2-microglobulin (B2M)
  Class I MHC/peptide = complex of MHC-1A (HLA-A), peptide, beta-2-microglobulin (B2M)
Leads to: step 7

7.
Reaction: Class I MHC/peptide [endoplasmic reticulum] => Class I MHC(m)/peptide(ex)
Where:
  Class I MHC(m)/peptide(ex) = complex of beta-2-microglobulin (B2M), MHC-1A (HLA-A), peptide

8. Complex assembly
Reaction: MHC class II + peptide => MHC class II/peptide
Location: cytoplasm
Where:
  MHC class II/peptide = complex of MHC class II beta (HLA-DRB1), MHC class II alpha (HLA-DRA), peptide
Leads to: step 9

9.
Reaction: MHC class II/peptide [cytoplasm] => MHC class II(m)/peptide(ex)
Where:
  MHC class II(m)/peptide(ex) = complex of MHC class II beta (HLA-DRB1), MHC class II alpha (HLA-DRA), peptide

10. Transport
Reaction: External Antigen [extracellular region] => External Antigen [cytoplasm]

Participating genes (11): B2M, CD74, HLA-A, HLA-DRA, HLA-DRB1, PSMB5, PSMB6, PSMB8, PSMB9, TAP1, TAP2

These steps make up the pathway: antigen processing and presentation
BioCarta (as imported by the Pathway Interaction Database) mhcpathway

Outcomes:
- degradation: activated by: LMP